Pathway: riboflavin biosynthesis
Organism: Caldicellulosiruptor saccharolyticus (strain ATCC 43494 / DSM 8903 / Tp8T 6331)

Class: Cofactor biosynthesis

Sub-pathway: riboflavin from 2-hydroxy-3-oxobutyl phosphate and 5-amino-6-(D-ribitylamino)uracil
Step 1 of 2: 6,7-dimethyl-8-ribityllumazine synthase, gene ribH (Csac_0791), UniProt A4XHM5, EC 2.5.1.78
  (2S)-2-hydroxy-3-oxobutyl phosphate + 5-amino-6-(D-ribitylamino)uracil = 6,7-dimethyl-8-(1-D-ribityl)lumazine + phosphate + 2 H2O + H(+) [RHEA:26152]
  Evidence for the pathway: by sequence model
